Relations of Homo sapiens ADCY5 in Recon X, through Pathway Commons
These relations were computed from reaction records, so a cited paper may support only one of the underlying steps.

ADCY5 catalyses a step that follows the step catalysed by NME1 [PMID 1427768, 7860067, 7959689, 8076676, 10481931, 11299302 and 7 more]; NME1-NME2 [PMID 1427768, 7860067, 7959689, 8076676, 10481931, 11299302 and 7 more]; NME2 [PMID 1427768, 7860067, 7959689, 8076676, 10481931, 11299302 and 7 more]; NME3 [PMID 1427768, 7860067, 7959689, 8076676, 10481931, 11299302 and 7 more]; NME4 [PMID 1427768, 7860067, 7959689, 8076676, 10481931, 11299302 and 7 more]; NME5 [PMID 1427768, 7860067, 7959689, 8076676, 10481931, 11299302 and 7 more]; NME6 [PMID 1427768, 7860067, 7959689, 8076676, 10481931, 11299302 and 7 more]; NME7 [PMID 1427768, 7860067, 7959689, 8076676, 10481931, 11299302 and 7 more]; NUDT2 [PMID 1427768, 7767787, 7860067, 7959689, 8076676, 9479504 and 9 more]; PKLR [PMID 1427768, 1677768, 1896471, 2001286, 2040271, 2114169 and 40 more]; PKM [PMID 1427768, 1677768, 1854723, 1896471, 2001286, 2040271 and 41 more]; SGPL1 [PMID 1459, 1427768, 7860067, 7959689, 8076676, 8132483 and 11 more]; SLC25A19 [PMID 1427768, 7860067, 7959689, 8076676, 10481931, 11226231 and 8 more]; SLC25A4 [PMID 1427768, 1677768, 2001286, 2114169, 2648994, 3104109 and 39 more]; TMEM54 [PMID 1427768, 7860067, 7959689, 8076676, 10481931, 11299302 and 7 more].
ADCY5 catalyses a step that precedes the step catalysed by ABCC4 [PMID 1427768, 7860067, 7959689, 8076676, 10481931, 11299302 and 12 more]; PDE10A [PMID 1427768, 1677768, 2001286, 2114169, 3104109, 6328915 and 60 more]; PDE11A [PMID 1427768, 1677768, 2001286, 2114169, 3104109, 6328915 and 60 more]; PDE1B [PMID 1427768, 1677768, 2001286, 2114169, 3104109, 6328915 and 60 more]; PDE1C [PMID 1427768, 1677768, 2001286, 2114169, 3104109, 6328915 and 60 more]; PDE3A [PMID 1427768, 1677768, 2001286, 2114169, 3104109, 6328915 and 60 more]; PDE4A [PMID 1427768, 1677768, 2001286, 2114169, 3104109, 6328915 and 60 more]; PDE4B [PMID 1427768, 1677768, 2001286, 2114169, 3104109, 6328915 and 60 more]; PDE4D [PMID 1427768, 1677768, 2001286, 2114169, 3104109, 6328915 and 60 more]; PDE7B [PMID 1427768, 1677768, 2001286, 2114169, 3104109, 6328915 and 60 more]; PDE8B [PMID 1427768, 1677768, 2001286, 2114169, 3104109, 6328915 and 60 more].
ADCY5 controls consumption of ATP(4-) [PMID 1427768, 1677768, 2001286, 2114169, 3104109, 6328915 and 32 more].
ADCY5 controls production of 3',5'-cyclic AMP(1-) [PMID 1427768, 1677768, 2001286, 2114169, 3104109, 6328915 and 32 more].